Tryptophan metabolism (PW002442)

Organism: Saccharomyces cerevisiae S288C
Source: YMDB

Reactions of these enzymes among the pathway's metabolites
1. Chorismate + L-Glutamine => Pyruvic acid + L-Glutamic acid + hydron + 2-Aminobenzoic acid; enzyme: Anthranilate synthase component 2 (TRP3), Anthranilate synthase component 1 (TRP2)
2. Pyruvic acid + L-Glutamic acid => Oxoglutaric acid + L-Alanine; enzyme: Probable kynurenine--oxoglutarate transaminase BNA3 (BNA3)
3. 2-Aminobenzoic acid + Phosphoribosyl pyrophosphate => Pyrophosphate + N-(5-Phosphonato-beta-D-ribosyl)anthranilate; enzyme: Anthranilate phosphoribosyltransferase (TRP4)
4. N-(5-Phosphonato-beta-D-ribosyl)anthranilate => 1-(2-carboxyphenylamino)-1-deoxy-D-ribulose 5-phosphate; enzyme: N-(5'-phosphoribosyl)anthranilate isomerase (TRP1)
5. 1-(2-carboxyphenylamino)-1-deoxy-D-ribulose 5-phosphate + hydron => 1-C-(indol-3-yl)glycerol 3-phosphate + Carbon dioxide + water; enzyme: Anthranilate synthase component 2 (TRP3)
6. L-Serine + 1-C-(indol-3-yl)glycerol 3-phosphate => D-Glyceraldehyde 3-phosphate + water + L-Tryptophan; enzyme: Tryptophan synthase (TRP5)
7. Oxoglutaric acid + L-Tryptophan <=> L-Glutamic acid + 3-(indol-3-yl)pyruvic acid; enzyme: Aromatic amino acid aminotransferase 2 (ARO9), Aromatic amino acid aminotransferase 1 (ARO8)
8. hydron + 3-(indol-3-yl)pyruvic acid <=> Indoleacetaldehyde + Carbon dioxide; enzyme: Pyruvate decarboxylase isozyme 2 (PDC5), Pyruvate decarboxylase isozyme 1 (PDC1)
9. Indoleacetaldehyde + NAD + water => NADH + hydron + indole-3-acetate; enzyme: Potassium-activated aldehyde dehydrogenase, mitochondrial (ALD4)
10. Indoleacetaldehyde + NADP + water => NADPH + hydron + indole-3-acetate; enzyme: Potassium-activated aldehyde dehydrogenase, mitochondrial (ALD4), Magnesium-activated aldehyde dehydrogenase, cytosolic (ALD6)
11. Indoleacetaldehyde + NADH + hydron => NAD + tryptophol; enzyme: NADP-dependent alcohol dehydrogenase 7 (ADH7), NADP-dependent alcohol dehydrogenase 6 (ADH6)
12. L-Tryptophan + Oxoglutaric acid => L-Glutamic acid + 3-(indol-3-yl)pyruvate; enzyme: Aromatic amino acid aminotransferase 1 (ARO8)
13. 3-(indol-3-yl)pyruvate + hydron => Indoleacetaldehyde + Carbon dioxide; enzyme: Pyruvate decarboxylase isozyme 2 (PDC5), Pyruvate decarboxylase isozyme 1 (PDC1)
14. L-Tryptophan + oxygen => N'-Formylkynurenine; enzyme: Indoleamine 2,3-dioxygenase family protein (BNA2)
15. N'-Formylkynurenine + water => Formic acid + hydron + L-Kynurenine; enzyme: Probable kynurenine formamidase (BNA7)
16. hydron + NADPH + oxygen + L-Kynurenine => L-3-Hydroxykynurenine + NADP + water; enzyme: Kynurenine 3-monooxygenase (BNA4)
17. L-3-Hydroxykynurenine + water => L-Alanine + hydron + 3-Hydroxyanthranilic acid; enzyme: Kynureninase (BNA5)
18. 3-Hydroxyanthranilic acid + oxygen => hydron + 2-Amino-3-carboxymuconic acid semialdehyde; enzyme: 3-hydroxyanthranilate 3,4-dioxygenase (BNA1)
19. L-Kynurenine + water => hydron + L-Alanine + 2-Aminobenzoic acid; enzyme: Kynureninase (BNA5)
20. L-Tryptophan => oxygen + N'-Formylkynurenine; enzyme: Indoleamine 2,3-dioxygenase family protein (BNA2)
21. oxygen + L-Tryptophan => N-Formyl-L-kynurenine; enzyme: Indoleamine 2,3-dioxygenase family protein (BNA2)
22. water + N-Formyl-L-kynurenine => Formic acid + L-Kynurenine + hydron; enzyme: Probable kynurenine--oxoglutarate transaminase BNA3 (BNA3)
23. Acetyl-CoA <=> Coenzyme A + acetoacetyl-CoA; enzyme: Acetyl-CoA acetyltransferase (ERG10)
24. 1-C-(3-indolyl)-glycerol 3-phosphate => Indole + D-Glyceraldehyde 3-phosphate; enzyme: Tryptophan synthase (TRP5)
25. L-Serine + Indole => water + L-Tryptophan; enzyme: Tryptophan synthase (TRP5)
26. L-Tryptophan + keto-phenylpyruvic acid => 3-(indol-3-yl)pyruvate + L-Phenylalanine; enzyme: Aromatic amino acid aminotransferase 2 (ARO9)
27. Oxoglutaric acid + L-Phenylalanine <=> L-Glutamic acid + keto-phenylpyruvic acid; enzyme: Aromatic amino acid aminotransferase 2 (ARO9), Aromatic amino acid aminotransferase 1 (ARO8)
28. keto-phenylpyruvic acid + L-Alanine <=> Pyruvic acid + L-Phenylalanine; enzyme: Aromatic amino acid aminotransferase 2 (ARO9)
29. keto-phenylpyruvic acid + L-Glutamic acid => L-Phenylalanine + Oxoglutaric acid; enzyme: Aromatic amino acid aminotransferase 1 (ARO8)

Proteins
Anthranilate synthase component 2 (TRP3, YKL211C, P00937); Anthranilate synthase component 1 (TRP2, YER090W, P00899); Probable kynurenine--oxoglutarate transaminase BNA3 (BNA3, YJL060W, P47039); Potassium-activated aldehyde dehydrogenase, mitochondrial (ALD4, YOR374W, P46367); Pyruvate decarboxylase isozyme 2 (PDC5, YLR134W, P16467); Pyruvate decarboxylase isozyme 3 (PDC6, YGR087C, P26263); Magnesium-activated aldehyde dehydrogenase, cytosolic (ALD6, YPL061W, P54115); Pyruvate decarboxylase isozyme 1 (PDC1, YLR044C, P06169); Acetyl-CoA acetyltransferase (ERG10, YPL028W, P41338); Anthranilate phosphoribosyltransferase (TRP4, YDR354W, P07285); Probable amidase (AMD2, YDR242W, P22580); Tryptophanyl-tRNA synthetase, mitochondrial (MSW1, YDR268W, P04803); Tryptophanyl-tRNA synthetase, cytoplasmic (WRS1, YOL097C, Q12109); Kynurenine 3-monooxygenase (BNA4, YBL098W, P38169); Kynureninase (BNA5, YLR231C, Q05979); Aldehyde dehydrogenase 1, mitochondrial (ALD1, P22281); Tryptophan synthase (TRP5, YGL026C, P00931); NADP-dependent alcohol dehydrogenase 7 (ADH7, YCR105W, P25377); NADP-dependent alcohol dehydrogenase 6 (ADH6, YMR318C, Q04894); Aromatic amino acid aminotransferase 2 (ARO9, YHR137W, P38840); Aromatic amino acid aminotransferase 1 (ARO8, YGL202W, P53090); Indoleamine 2,3-dioxygenase family protein (BNA2, YJR078W, P47125); 2-oxoglutarate dehydrogenase, mitochondrial (KGD1, YIL125W, P20967); N-(5'-phosphoribosyl)anthranilate isomerase (TRP1, YDR007W, P00912); Probable kynurenine formamidase (BNA7, YDR428C, Q04066); 3-hydroxyanthranilate 3,4-dioxygenase (BNA1, YJR025C, P47096); Catalase T (CTT1, YGR088W, P06115); Peroxisomal catalase A (CTA1, YDR256C, P15202)

Metabolites
L-Glutamine; Quinolinic acid; 4-(2-Aminophenyl)-2,4-dioxobutanoic acid; L-3-Hydroxykynurenine; NAD; L-Serine; D-Glyceraldehyde 3-phosphate; L-Tryptophan; Oxoadipic acid; NADH; Chorismate; Oxoglutaric acid; L-Alanine; 3-(indol-3-yl)pyruvic acid; Pyruvic acid; (1S,2R)-1-C-(indol-3-yl)glycerol 3-phosphate; Pyrophosphate; N'-Formylkynurenine; 1-(2-carboxyphenylamino)-1-deoxy-D-ribulose 5-phosphate; 3-Hydroxyanthranilic acid; 2-Amino-3-carboxymuconic acid semialdehyde; L-Glutamic acid; 2-Aminobenzoic acid; L-Phenylalanine; Acetyl-CoA; Indoleacetaldehyde; L-Kynurenine; Formic acid; Phosphoribosyl pyrophosphate; NADPH; NADP; 3-Hydroxyanthranilate; acetoacetyl-CoA; indole-3-acetate; tryptophol; 1-C-(indol-3-yl)glycerol 3-phosphate; N-Formyl-L-kynurenine; keto-phenylpyruvic acid; N-Formylanthranilic acid; hydron; water; oxygen; Carbon dioxide; D-Phenylalanine; N-(5-Phosphonato-beta-D-ribosyl)anthranilate; 3-(indol-3-yl)pyruvate; Anthranilate; Indole; 1-C-(3-indolyl)-glycerol 3-phosphate